Relations of Homo sapiens HMGN2P28 in Comparative Toxicogenomics Database, through Pathway Commons

HMGN2P28 is affected by propanal [PMID 26079696].